Curated chemical-gene interactions, Comparative Toxicogenomics Database
Organism: Aquarana catesbeiana

Interactions in context:
- the compound analog inhibits the reaction [Triiodothyronine binds to TTR protein] (PMID 12649043)
- the compound inhibits the reaction [Triiodothyronine binds to TTR protein] (PMID 12649043)

Compound: 4-nonylphenol (MeSH C041594)
